Organism: Mus musculus

Ligands in cell-cell communication lists:
Glutathione: listed by MEBOCOST; metabolite transporter; PMID 39442522

Receptor: Slc22a8
Protein name: Organic anion transporter 3